Pathway figure: Human ApoE E2 promotes regulatory mechanisms of bioenergetic and synaptic function in female brain: a focus on V-type H+-ATPase
Paper: Human ApoE ε2 promotes regulatory mechanisms of bioenergetic and synaptic function in female brain: a focus on V-type H+-ATPase. Sarah K. Woody, et al. J Alzheimers Dis. ;53(3):1015-1031. PMC5849070, F4

Caption: In order for synaptic transmission to occur, neurotransmitters must first be synthesized, concentrated in synaptic vesicles, and released across the synaptic cleft. V-ATPase (Atp6v), a multi-subunit proton pump, is the primary mediator of ATP-dependent concentration of neurotransmitters into synaptic vesicles and is thus vital for healthy synaptic transmission. Our data indicate that human ApoE isoforms differentially modulate the expression of Atp6v1B2, a key component of the catalytic core of Atp6v, with ApoE2 brain exhibiting the highest expression and ApoE4 brain exhibiting the lowest. Moreover, several studies have indicated that the glycolytic pathway of glucose metabolism is a direct regulator of Atp6v function. Based on these findings, we hypothesize that ApoE2 upregulates Atp6v in the brain and that the increased glucose uptake and metabolism previously observed in ApoE2 brain provides a direct source of ATP and protons for Atp6v thus facilitating increased Atp6v activity. Moreover, we hypothesize that the increased activity of Atp6v results in significantly increased neurotransmitter concentration and thus enhanced synaptic function.
